A biochemical reaction

Equation:
Arabidiol <=> (S)-2,3-Epoxysqualene + H2O

Compounds:
H2O (C00001, H2O)
(S)-2,3-Epoxysqualene (C01054, C30H50O)
Arabidiol (C19828, C30H52O2)

Substrate-product pairs:
(S)-2,3-Epoxysqualene / Arabidiol (RC02640)

Pathways:
Sesquiterpenoid and triterpenoid biosynthesis (map00909)
Biosynthesis of secondary metabolites (map01110)

Name of this reaction: (S)-squalene-2,3-epoxide hydro-lyase (arabidiol forming)
KEGG reaction R09700

Enzymes:
arabidiol synthase (EC 4.2.1.124)

Orthologs:
arabidiol synthase (PEN1, K15823): Arabidopsis PEN1

Cross-references:
RHEA: 31038
